Curated chemical-gene interactions, Comparative Toxicogenomics Database
Organism: Mus musculus

The compound results in increased expression of mRNA:
- Abcc2, Aox1, Atf3, Bag3, Cdkn1a, Cebpa, Creg1, Cyp3a13, Ddit3, Dnajb1, Dnajb9, Dusp1, Egr2, Fhl2, Gadd45a, Gadd45g, Gclc, Gclm, Gdf15, Gsr, Gsta2, Gsta3, Gsta4, Hmox1, Hsbp1, Hsp90aa1, Hspa1a, Hspa1b, Hspb1, Hspb8, Hsph1, Ikbkg, Klf5, Mafk, Mdm2, Ndrg1, Pdcd2, Pparg, Ppp1r15a, Slc1a4, Slc20a1, Slc22a5, Slc3a2, Slc7a11, Slc7a5, Sqstm1, Tgif1, Txnrd1, Vegfa, Zfand2a (PMID 16678137)

The compound results in decreased expression of mRNA:
- Birc3, Birc5, Bok, Ccna2, Ccnb2, Ccnd1, Ccne1, Ccne2, Ccnf, Cd14, Cdc25b, Ect2, Eif2ak2, Fadd, Fen1, Hgf, Irf1, Klf13, Ltb, Msh6, Pdgfb, Slc16a2, Stat5a, Tfdp1, Tk1, Top2a, Uhrf1 (PMID 16678137)

The compound results in increased expression of protein:
- Hmox1, Hspa1a, Hspa1b (PMID 16678137)

Interactions in context:
- the compound affects the localization of [HSPB1 protein binds to HSPB1 protein] (PMID 16678137)
- the compound results in increased expression of [HSPB1 protein binds to HSPB1 protein] (PMID 16678137)

Compound: S-(1,1,2,2-tetrafluoroethyl)cysteine (MeSH C064116)
